Reaction: jasmonate (MNXM733252) + H2O (WATER) = an 11-hydroxyjasmonate (MNXM9669)
Not balanced or not checked.

The same reaction in each source database:
- ModelSEED: H2O + Jasmonate = 2 H+ + 11-Hydroxyjasmonates

Names: RXN-10452.c

Source identifiers: ModelSEED rxn20925
MetaNetX MNXR175773
